MNXR108721: L-3-amino-isobutanoate:2-oxoglutarate aminotransferase

Reaction: (S)-2-methyl-3-oxopropanoate + L-glutamate = 2-oxoglutarate + (S)-3-amino-2-methylpropanoate
Mass and charge balanced.
Compounds:
- (S)-2-methyl-3-oxopropanoate (MNXM1105058; chebi:62413), C4H5O3, charge -1, SMILES C[C@@H](C=O)C(=O)[O-]
- L-glutamate (MNXM741173; chebi:29985), C5H8NO4, charge -1, SMILES [NH3+][C@@H](CCC(=O)[O-])C(=O)[O-]
- 2-oxoglutarate (MNXM1368744; chebi:16810), C5H4O5, charge -2, SMILES O=C([O-])CCC(=O)C(=O)[O-]
- (S)-3-amino-2-methylpropanoate (MNXM732376; chebi:58655), C4H9NO2, charge 0, SMILES C[C@@H](C[NH3+])C(=O)[O-]
EC numbers: 2.6.1.22 ((S)-3-amino-2-methylpropionate transaminase)

The same reaction in each source database:
- KEGG R04188 (L-3-amino-isobutanoate:2-oxoglutarate aminotransferase): L-3-Aminoisobutanoate + 2-Oxoglutarate <=> (S)-Methylmalonate semialdehyde + L-Glutamate
- MetaCyc 2.6.1.22-RXN: (S)-3-amino-2-methylpropanoate + 2-oxoglutarate <=> (S)-methylmalonate-semialdehyde + L-glutamate
- SABIO-RK 3906: 2-Oxoglutarate + L-3-Amino-isobutanoate = L-Glutamate + (S)-Methylmalonate semialdehyde
- ModelSEED rxn39450 (L-3-amino-isobutanoate:2-oxoglutarate aminotransferase): 2-Oxoglutarate + L-3-Amino-isobutyrate = L-Glutamate + (S)-Methylmalonate semialdehyde
